Pathway figure: Involvement of cytokine-related signaling pathway, gut microbiome in CAC
Paper: Immunological Mechanisms in Inflammation-Associated Colon Carcinogenesis. Takehiro Hirano, et al. Int J Mol Sci. 2020 May;21(9):3062. PMC7247693, Figure 3
Candidate Homo sapiens genes, from OCR of the figure and alias matching: SLC25A20, STAT3, NFKB1, NFKB2, REL, RELA, RELB, IL17A, TLR4, IL23A, IL6

Caption: The involvement of cytokine-related signaling pathway, gut microbiome in CAC. This paper has been an overview of CAC carcinogenesis and cytokine-related signaling pathways and the gut microbiome. Various signaling pathways contribute to the development of CAC. Gut microbiota can contribute to both promotion (via activation of toll-like receptors) and suppression of the NF-κB pathway, depending on the bacterial species. Fatty acid metabolism contributions to CAC are also known. Short-chain fatty acids have a protective role in CAC carcinogenesis. In contrast, long chain fatty acids can lead to cancer development and progression. TLR4: toll-like receptor 4, IL-6R: interleukin-6 receptor.
